Curated chemical-gene interactions, Comparative Toxicogenomics Database
Organism: Bos taurus

The compound results in decreased activity of protein:
- PARP1 (PMID 17072025)

Compound: 3,4,8-trimethylimidazo(4,5-f)quinoxalin-2-amine (MeSH C045421)
